# Glycine regulon

Organism: Macrococcus caseolyticus JCSC5402
Source: RegPrecise 3
Regulator type: RNA regulatory element
Size: 3 genes in 1 operons
Method: comparative genomics reconstruction; positions are relative to the first gene's start codon

Regulated operons:
- gcvT-gcvP1-gcvP2. Element: GAAGAAGGAAATTAG... at -119 (score 57.9); GAAGAAGGAAATTAG... at -119 (score 57.9). Genes: gcvT (MCCL_1181): Aminomethyltransferase (glycine cleavage system T protein) (EC 2.1.2.10); gcvP1 (MCCL_1180): Glycine dehydrogenase [decarboxylating] (glycine cleavage system P1 protein) (EC 1.4.4.2); gcvP2 (MCCL_1179): Glycine dehydrogenase [decarboxylating] (glycine cleavage system P2 protein) (EC 1.4.4.2).

Biological process: Glycine metabolism
Effector: Glycine
Regulator family: RF00504
Regulog: Glycine - Staphylococcaceae
